Organism: Rickettsia rickettsii (strain Sheila Smith)

Sub-pathway: D-alanine from L-alanine
Step 1 of 1: Alanine racemase, gene alr (A1G_00750), UniProt A8GQR1, EC 5.1.1.1
  L-alanine = D-alanine [RHEA:20249]
  Cofactors: pyridoxal 5'-phosphate
  Function: Catalyzes the interconversion of L-alanine and D-alanine. May also act on other amino acids.
  Evidence for the pathway: by sequence model

Pathway: D-alanine biosynthesis (amino-acid biosynthesis) in Rickettsia rickettsii (strain Sheila Smith).
